Data on one enzyme class from the literature (BRENDA)
Natural substrates and products in Zea mays: ADP + [pyruvate, phosphate dikinase] <=> AMP + [pyruvate, phosphate dikinase] phosphate (reversible phosphorylation at Thr527 and Ser528, but not Thr309 and Ser506, of PPDK) [Chen 2014]; PPDK regulatory protein (PDRP) is a unique bifunctional enzyme, catalyzes this light-dependent regulation by reversible phosphorylation of an active-site Thr527 in PPDK [Chen 2014]; ADP + [pyruvate, phosphate dikinase] -> AMP + [pyruvate, phosphate dikinase] phosphate [Chastain 2018]; ADP + [pyruvate phosphate dikinase] -> AMP + [pyruvate phosphate dikinase] phosphate [Jiang 2016]
Substrates and products in Zea mays: pyruvate,phosphate dikinase + ADP -> [pyruvate,phosphate dikinase]phosphate + AMP (His458 phosphorylated (activ), substrate mutant proteins T456Y and H458N are not phosphorylated (mutant protein T456S is phosphorylated), therefore a phosphorylated His458 in the substrate protein is necessary and the regulatory protein is functionally a Ser/Thr protein kinase; product: His458 and Thr456 phosphorylated (inactive)) [Chastain 2000]; pyruvate, phosphate dikinase + ADP -> [pyruvate, phosphate dikinase] phosphate + AMP (His458 phosphorylated, active; product: His458 and Thr456 phosphorylated (inactive), T456S mutant protein substrate is also phosphorylated, H456N mutant protein substrat is not phosphorylated) [Chastain 2003]; pyruvate, phosphate dikinase + ADP -> [pyruvate, phosphate dikinase] phosphate + AMP (His458 phosphorylated (active); product: Thr456 and His458 phosphorylated (inactive)) [Burnell 2006]; pyruvate,Pi dikinase + ADP -> [pyruvate,Pi dikinase]phosphate + AMP (one His residue phosphorylated (active); product: a His residue and a Thr residue phosphorylated (inactive)) [Burnell 1984]; pyruvate,Pi dikinase + ADP -> [pyruvate,Pi dikinase]phosphate + AMP (substrate pyruvate,Pi dikinase is phosphorylated at a His residue and active; CDP shows 40% activity, GDP 35% activity and UDP 0% activity in comparison with ADP; product: phosphorylated at a Thr residue, inactive) [Burnell 1985]; pyruvate,Pi dikinase + ADP -> [pyruvate,Pi dikinase]phosphate + AMP (His phosphorylated (active), substrate is dephosphorylated by conversion of pyruvate to phosphoenolpyruvate, dephosphorylated substrate serves not as substrate; product: Thr and His phosphorylated (inactive)) [Budde 1986]; pyruvate,phosphate dikinase + ADP -> [pyruvate,phosphate dikinase]phosphate + AMP (His phosphorylated (active); product: Thr and His phosphorylated (inactive)) [Roeske 1988]; C4-pyruvate,phosphate dikinase + ADP -> [C4-pyruvate,phosphate dikinase]phosphate + AMP (active; product: Thr456 phosphorylated (inactive)) [Chastain 1996]; ADP + [pyruvate, phosphate dikinase] <=> AMP + [pyruvate, phosphate dikinase] phosphate (i.e. recombinant His-tagged wild-type and mutant maize PPDKs as substrates, reversible phosphorylation at Thr527 and Ser528, but not Thr309 and Ser506, of PPDK. Phosphorylation is detected on wild-type PPDK, PPDK-T309A, and PPDK-S506A, but not on PPDK-T527A, PPDK-S528A, or PPDK-H529A) [Chen 2014]; modeling suggests that the two hydrogen bonds between the highly conserved residues Ser528 and Gly525 are required for PDRP-mediated phosphorylation of the active-site Thr527 of PPDK, substrate PPDK three-dimensional structure analysis, overview [Chen 2014]
Substrates and products in Zea mays: isoform PDRP2 lacks the phosphotransferase activity of the bifunctional PDRP1 isoform except when PDRP2 in the assays is elevated 5-10fold [Chastain 2018]
Cofactors in Zea mays: ADP [Chen 2014]; AMP [Chen 2014]
Metals and ions in Zea mays: Mg2+ [Burnell 1985]; Mg2+ (10 mM used in assay conditions) [Chastain 2018]; Mg2+ (10 mM Mg2+ use din assay conditions) [Jiang 2016]
Inhibitors (-) in Zea mays: pyruvate (likely inhibits the threonyl-phosphorylation of pyruvate, orthophosphate dikinase by direct competition with regulatory protein for the requisite E-HisP reaction intermediate during catalysis by pyruvate, orthophosphate dikinase, pH not specified in the publication, temperature not specified in the publication) [Chastain 2003]; oxalate (competitive to ADP) [Burnell 1984]; oxamate [Burnell 1984]; ADP-beta-S (competitive to ADP) [Burnell 1985]; pyruvate,Pi dikinase phosphorylated at a Thr residue (competitive to ADP; competitive to substrate pyruvate,Pi dikinase) [Burnell 1985]; [pyruvate,Pi dikinase]phosphate (competitive to substrate pyruvate,Pi dikinase; noncompetitive to ADP) [Burnell 1985]; pyruvate (competitive, interaction with the substrate catalytic phosphorylated intermediate of dikinase) [Budde 1986]
Ki in Zea mays: 0.08 mM for pyruvate (likely inhibits the threonyl-phosphorylation of pyruvate, orthophosphate dikinase by direct competition with regulatory protein for the requisite E-HisP reaction intermediate during catalysis by pyruvate, orthophosphate dikinase, pH not specified in the publication, temperature not specified in the publication) [Chastain 2003]; 0.09 mM for oxalate (pH not specified in the publication, temperature not specified in the publication) [Burnell 1984]; 0.08 mM for pyruvate (interaction with the substrate catalytic phosphorylated intermediate of dikinase, pH 8.3, 30°C) [Budde 1986]
KM in Zea mays: 0.0012 mM for pyruvate, phosphate dikinase (pH not specified in the publication, temperature not specified in the publication) [Chastain 2003]; 0.05 mM for ADP (pH not specified in the publication, temperature not specified in the publication) [Chastain 2003]; 0.0012 mM for pyruvate,Pi dikinase (pyruvate,Pi dikinase phosphorylated at a His residue, pH 8.3, temperature not specified in the publication) [Burnell 1985]; 0.052 mM for ADP (pH 8.3, temperature not specified in the publication) [Burnell 1985]
Function in Zea mays: catalytic mechanism of enzyme PDRP, overview [Chen 2014]; physiological function (in C4 plants, pyruvate orthophosphate dikinase (PPDK) activity is tightly dark/light regulated by reversible phosphorylation of an active-site threonine residue. The process is catalyzed by PPDK regulatory protein (PDRP). Phosphorylation and dephosphorylation of PPDK lead to its inactivation and activation, respectively. The amount of PPDK (unphosphorylated) involved in C4 photosynthesis is indeed strictly controlled by light intensity, despite the high levels of PPDK protein that accumulate in mesophyll chloroplasts, regulation by light intensity rather than the light/dark transition. Diverse regulatory pathways may work alone or in combination to fine-tune C4PPDK activity in response to changes in lighting. Residue Ser528 plays an essential role in PDRP regulation of PPDK phosphorylation at Thr527) [Chen 2014]; metabolism (the enzyme regulates the inorganic phosphate-dependent activation and ADP-dependent inactivation of pyruvate phosphate dikinase by reversible phosphorylation) [Jiang 2016]
Localisation in Zea mays: chloroplast [Chastain 2003, Chen 2014, Chastain 2018]
Source tissue in Zea mays: leaf [Chastain 2000, Chastain 2003, Burnell 2006, Burnell 1984, Budde 1986, Chastain 1996, Chen 2014, Chastain 2018]; mesophyll [Chen 2014]; bundle sheath cell (isoform PDRP2 is strictly expressed in bundle sheath strand cells) [Chastain 2018]
Variants in Zea mays: C128S (the activity if the mutant is comparable to that of the wild type enzyme) [Jiang 2016]; C165S (the activity if the mutant is comparable to that of the wild type enzyme) [Jiang 2016]; D276A/D277A (the mutant exhibits a marked decrease in phosphorylation and dephosphorylation activities as compared to the wild type enzyme) [Jiang 2016]; K274A (the mutation exhibits little effect on phosphorylation and dephosphorylation activities as compared to the wild type enzyme) [Jiang 2016]; P317F (the mutant exhibits a marked decrease in phosphorylation and dephosphorylation activities as compared to the wild type enzyme) [Jiang 2016]
Subunits in Zea mays: additional information from earlier studies included (a) estimates of a monomeric molecular mass of 45000-48000, as determined by size exclusion chromatography and one-dimensional SDS-PAGE; (b) pH-dependent changes in aggregation state (dimeric at pH 7.5, tetrameric at pH 8.3) [Chastain 2003]; x * 40000, SDS-PAGE [Burnell 2006]; x * 45000, SDS-PAGE [Burnell 1985]; x * 43000, SDS-PAGE [Chastain 2018]; homodimer (at pH 7.5. The enzyme mainly exists as a dimer) [Jiang 2016]; homotetramer (at pH 8.3) [Jiang 2016]
Molecular weight in Zea mays: 40000 Da (x * 40000, SDS-PAGE) [Burnell 2006]; 45000 Da (x * 45000, SDS-PAGE) [Burnell 1985]; 90000 Da (pH 7.5, gel filtration) [Burnell 1985]; 180000 Da (pH 8.3, gel filtration) [Burnell 1985]
pH optimum in Zea mays: 8.1 (broad optimum pH 7.8-8.4, 68% activity at pH 7.2) [Burnell 1985]
Stability in Zea mays: stabilized at 25°C by phosphate, ATP, Blue Dextran and Cibacron blue [Burnell 1985]
Crystal structure in Zea mays: using 1.0 M K/Na tartrate 0.1 M MOPS, pH 8.0, 1% (v/v) dioxane, 1 mM AMP, and 2 mM Mg2 [Jiang 2016]
Cloning in Zea mays: His-tagged protein expressed in Escherichia coli NM522 [Burnell 2006]; recombinant expression of His-tagged enzyme in Escherichia coli [Chen 2014]; expressed in Escherichia coli BL21(DE3) cells [Chastain 2018]; expressed in Escherichia coli BL21(DE3) RIL cells [Jiang 2016]
Purification in Zea mays: immobilized metal ion affinity chromatography (Ni2+) [Burnell 2006]; partially purified [Burnell 1984]; ammonium sulfate precipitation, dye ligand chromatography (agarose-Blue Dextran), gel filtration [Burnell 1985]; partially, Blue Sepharose chromatography [Budde 1986, Chastain 1996]; partially [Roeske 1988]; recombinant His-tagged enzyme from Escherichia coli [Chen 2014]; Ni-NTA column chromatography [Chastain 2018]; Imac resin column chromatography [Jiang 2016]
Substrates and products in Arabidopsis thaliana: pyruvate, phosphate dikinase + ADP -> [pyruvate, phosphate dikinase] phosphate + AMP (His458 phosphorylated (active), maize wild type and T456S mutant pyruvate, phosphate dikinase serve as substrate, T456V mutant pyruvate, phosphate dikinase serves not as substrate; product: His458 and Thr456 phosphorylated (inactive)) [Chastain 2008]; pyruvate, phosphate dikinase + ADP -> [pyruvate, phosphate dikinase] phosphate + AMP (His458 phosphorylated, active; product: His458 and Thr456 phosphorylated (inactive)) [Chastain 2008]; pyruvate, phosphate dikinase + ADP -> [pyruvate, phosphate dikinase] phosphate + AMP (active; product: inactive) [Astley 2011]
Localisation in Arabidopsis thaliana: chloroplast [Chastain 2008, Astley 2011]; cytosol [Chastain 2008]; cytoplasm [Astley 2011]
Source tissue in Arabidopsis thaliana: green tissues [Chastain 2008]; pollen [Chastain 2008]; seed [Chastain 2008]; stamen [Chastain 2008]
Variants in Arabidopsis thaliana: many chimeric proteins (regulatory protein 1/regulatory protein 2) are tested for kinase activity and interaction with the substrate protein [Astley 2011]; many chimeric proteins (regulatory protein 1/regulatory protein 2) are tested for kinase activity and interaction with the substrate protein, 21 site-directed mutant proteins (conserved amino acid residues) are tested for kinase activity and/or interaction with the substrate protein [Astley 2011]
Cloning in Arabidopsis thaliana: His-tagged and GFP-fusion proteins expressed in Escherichia coli BL21(DE3) [Chastain 2008]; His-tagged protein expressed in Escherichia coli BL21(DE3)pLysS [Astley 2011]
Purification in Arabidopsis thaliana: immobilized metal ion affinity chromatography (Ni2+) [Chastain 2008, Astley 2011]
Substrates and products in Oryza sativa: pyruvate, phosphate dikinase + ADP -> [pyruvate, phosphate dikinase] phosphate + AMP (active; product: Thr residue phosphorylated (inactive)) [Chastain 2006]
Source tissue in Oryza sativa: seed [Chastain 2006]

Enzyme: EC 2.7.11.32: [pyruvate, phosphate dikinase] kinase.
Protein in Zea mays: studied in [Chastain 2000, Chastain 2003, Burnell 2006, Burnell 1984, Roeske 1988, Chastain 1996, Chen 2014, Jiang 2016]; cv. Dekalb XL81 [Burnell 1985]; cv. Golden Cross Bantam [Budde 1986]; LOC100279565 (A0A1D6IDV8) [Chastain 2018]
Names used in Zea mays: bifunctional regulatory protein [Chastain 2000, Roeske 1988, Chastain 1996]; PPDK regulatory protein [Chastain 2003, Chen 2014, Jiang 2016]; pyruvate, orthophosphate dikinase regulatory protein (bifunctional protein kinase/phosphatase) [Chastain 2003]; PPDK regulatory protein (bifunctional serine/threonine kinase-phosphatase) [Burnell 2006]; pyruvate,Pi dikinase regulatory protein [Burnell 1984]; pyruvate,Pi dikinase regulatory protein (bifunctional, catalyses phosphorylation and dephosphorylation of pyruvate,Pi dikinase) [Burnell 1985]; ADP:protein phosphotransferase [Budde 1986]; regulatory protein [Budde 1986]; PDRP [Chen 2014, Jiang 2016]; PDRP2 [Chastain 2018]; PPDK regulatory protein isoform-2 [Chastain 2018]; pyruvate orthophosphate dikinase regulatory protein [Jiang 2016]
Protein in Arabidopsis thaliana: RP1 (O49562), RP2 (Q9MAC9) [Chastain 2008]; PPDK (O23404) (PPDK (O23404): cf. EC 2.7.9.1) [Astley 2011]
Names used in Arabidopsis thaliana: AtRP1 [Chastain 2008]; AtRP2 [Chastain 2008]; pyruvate, orthophosphate dikinase regulatory protein 1 (bifunctional Ser/Thr protein kinase/protein phosphatase) [Chastain 2008]; pyruvate, orthophosphate dikinase regulatory protein 2 (monofunctional Ser/Thr protein kinase) [Chastain 2008]; PPDK regulatory protein 1 [Astley 2011]; PPDK regulatory protein 2 [Astley 2011]; pyruvate, orthophosphate dikinase regulatory protein 1 (bifunctional) [Astley 2011]; pyruvate, orthophosphate dikinase regulatory protein 2 (bifunctional) [Astley 2011]
Protein in Oryza sativa: studied in [Chastain 2006]
Names used in Oryza sativa: PPDK regulatory protein [Chastain 2006]; pyruvate, orthophosphate dikinase regulatory protein [Chastain 2006]; regulatory protein-like, ADP-dependent protein kinase [Chastain 2006]

References:
[Chastain 2000] Chastain, C.J.; Botschner, M.; Harrington, G.E.; Thompson, B.J.; Mills, S.E.; Sarath, G.; Chollet, R. Further analysis of maize C(4) pyruvate,orthophosphate dikinase phosphorylation by its bifunctional regulatory protein using selective substitutions of the regulatory Thr-456 and catalytic His-458 residues (2000), Arch. Biochem. Biophys., 375, 165-170.
[Chastain 2003] Chastain, C.J.; Chollet, R. Regulation of pyruvate, orthophosphate dikinase by ADP-/Pi-dependent reversible phosphorylation in C3 and C4 plants (2003), Plant Physiol. Biochem., 41, 523-532.
[Burnell 2006] Burnell, J.N.; Chastain, C.J.; Biochem. Biophys. Res. Commun. 345, 675-680 (2006) Cloning and expression of maize-leaf pyruvate, Pi dikinase regulatory protein gene
[Chastain 2006] Chastain, C.J.; Heck, J.W.; Colquhoun, T.A.; Voge, D.G.; Gu, X.Y. Posttranslational regulation of pyruvate, orthophosphate dikinase in developing rice (Oryza sativa) seeds (2006), Planta, 224, 924-934.
[Chastain 2008] Chastain, C.J.; Xu, W.; Parsley, K.; Sarath, G.; Hibberd, J.M.; Chollet, R. The pyruvate, orthophosphate dikinase regulatory proteins of Arabidopsis possess a novel, unprecedented Ser/Thr protein kinase primary structure (2008), Plant J., 53, 854-863.
[Burnell 1984] Burnell, J.; Hatch, M. Regulation of C4 photosynthesis: Identification of a catalytically important histidine residue and its role in the regulation of pyruvate,Pi dikinase (1984), Arch. Biochem. Biophys., 231, 175-182.
[Burnell 1985] Burnell, J.; Hatch, M. Regulation of C4 photosynthesis: Purification and properties of the protein catalyzing ADP-mediated inactivation and Pi-mediated activation of pyruvate,Pi dikinase (1985), Arch. Biochem. Biophys., 237, 490-503.
[Budde 1986] Budde, R.; Ernst, S.; Chollet, R. Substrate specificity and regulation of the maize (Zea mays) leaf ADP: protein phosphotransferase catalysing phosphorylation/inactivation of pyruvate, orthophosphate dikinase (1986), Biochem. J., 236, 579-584.
[Roeske 1988] Roeske, C.; Kutny, R.; Budde, R.; Chollet, R. Sequence of the phosphothreonyl regulatory site peptide from inactive maize leaf pyruvate, orthophosphate dikinase (1988), J. Biol. Chem., 263, 6683-6687.
[Chastain 1996] Chastain, C.; Thompson, B.; Chollet, R. Maize recombinant C4-pyruvate,orthophosphate dikinase: Expression in Escherichia coli, partial purification, and characterization of the phosphorylatable protein (1996), Photosynth. Res., 49, 83-89.
[Astley 2011] Astley, H.; Parsley, K.; Aubry, S.; Chastain, C.; Burnell, J.; Webb, M.; Hibberd, J. The pyruvate, orthophosphate dikinase regulatory proteins of Arabidopsis are both bifunctional and interact with the catalytic and nucleotide-binding domains of pyruvate, orthophosphate dikinase (2011), Plant J., 68, 1070-1080.
[Chen 2014] Chen, Y.B.; Lu, T.C.; Wang, H.X.; Shen, J.; Bu, T.T.; Chao, Q.; Gao, Z.F.; Zhu, X.G.; Wang, Y.F.; Wang, B.C. Posttranslational modification of maize chloroplast pyruvate orthophosphate dikinase reveals the precise regulatory mechanism of its enzymatic activity (2014), Plant Physiol., 165, 534-549.
[Chastain 2018] Chastain, C.J.; Baird, L.M.; Walker, M.T.; Bergman, C.C.; Novbatova, G.T.; Mamani-Quispe, C.S.; Burnell, J.N. Maize leaf PPDK regulatory protein isoform-2 is specific to bundle sheath chloroplasts and paradoxically lacks a Pi-dependent PPDK activation activity (2018), J. Exp. Bot., 69, 1171-1181 .
[Jiang 2016] Jiang, L.; Chen, Y.; Zheng, J.; Chen, Z.; Liu, Y.; Tao, Y.; Wu, W.; Chen, Z.; Wang, B. Structural basis of reversible phosphorylation by maize pyruvate orthophosphate dikinase regulatory protein (2016), Plant Physiol., 170, 732-741 .